Compound: Taxine B
KEGG compound C19989

[Properties]
Formula: C33H45NO8
Exact mass: 583.3145
Mol weight: 583.71

[Classification]
Phytochemical compounds > Terpenoids > Diterpenoids (C20) > Taxanes
Natural toxins > Phytotoxins > Terpenoids > Diterpenoids

[Cross-references]
CAS: 1361-51-9
PubChem: 135626455
ChEBI: 134192
KNApSAcK: C00041163
